Pathway: L-arginine degradation via ADI pathway
Organism: Bradyrhizobium diazoefficiens (strain JCM 10833 / BCRC 13528 / IAM 13628 / NBRC 14792 / USDA 110)

Class: Amino-acid degradation

Sub-pathway: carbamoyl phosphate from L-arginine
Step 1 of 2: Arginine deiminase, gene arcA (bll7310), UniProt Q89DX7, EC 3.5.3.6
  L-arginine + H2O = L-citrulline + NH4(+) [RHEA:19597]
  Location: Cytoplasm
  Evidence for the pathway: by sequence model
